iMM1415: Heparan sulfate degradation
Organism: Mus musculus
27 reactions and 6 genes.

1. Heparan sulfate proteoglycan protease, lysosome (endosome) (HSPASEly)
   H2O + Heparan sulfate proteoglycan -> Protein-linked serine residue (glycosaminoglycan attachment site) + Heparan sulfate, free chain  (lysosome)

2. N-acetylglucosamine-6-sulfatase, lysosomal (S6TASE1ly)
   H2O + Heparan sulfate, free chain <-> H+ + Heparan sulfate, degradation product 1 + Sulfate  (lysosome)
   Genes: Gns

3. Heparan-N-sulfatase, lysosomal (HS1ly)
   H2O + Heparan sulfate, degradation product 1 -> H+ + Heparan sulfate, degradation product 2 + Sulfate  (lysosome)
   Genes: Sgsh

4. Heparan-glucosaminide N-acetyltransferase, lysosomal (HSAT1ly)
   Acetyl-CoA [cytosol] + Heparan sulfate, degradation product 2 [lysosome] -> CoA [cytosol] + H+ [lysosome] + Heparan sulfate, degradation product 3 [lysosome]

5. Alpha-N-acetylglucosaminidase, lysosomal (GLCNACASE1ly)
   H2O + Heparan sulfate, degradation product 3 -> N-Acetyl-D-glucosamine + Heparan sulfate, degradation product 4  (lysosome)
   Genes: Naglu

6. Alpha-L-iduronidase, lysosomal (IDOAASE1ly)
   H2O + Heparan sulfate, degradation product 4 -> Heparan sulfate, degradation product 5 + L-Iduronate  (lysosome)
   Genes: Idua

7. N-acetylglucosamine-6-sulfatase, lysosomal (S6TASE2ly)
   H2O + Heparan sulfate, degradation product 5 <-> H+ + Heparan sulfate, degradation product 6 + Sulfate  (lysosome)
   Genes: Gns

8. Heparan-N-sulfatase, lysosomal (HS2ly)
   H2O + Heparan sulfate, degradation product 6 -> H+ + Heparan sulfate, degradation product 7 + Sulfate  (lysosome)
   Genes: Sgsh

9. Heparan-glucosaminide N-acetyltransferase, lysosomal (HSAT2ly)
   Acetyl-CoA [cytosol] + Heparan sulfate, degradation product 7 [lysosome] -> CoA [cytosol] + H+ [lysosome] + Heparan sulfate, degradation product 8 [lysosome]

10. Alpha-N-acetylglucosaminidase, lysosomal (GLCNACASE2ly)
   H2O + Heparan sulfate, degradation product 8 -> N-Acetyl-D-glucosamine + Heparan sulfate, degradation product 9  (lysosome)
   Genes: Naglu

11. Beta-glucuronidase, lysosomal (GLCAASE1ly)
   H2O + Heparan sulfate, degradation product 9 -> D-Glucuronate + Heparan sulfate, degradation product 10  (lysosome)
   Genes: Gusb

12. N-acetylglucosamine-3-sulfatase, lysosomal (S3TASE1ly)
   H2O + Heparan sulfate, degradation product 10 <-> H+ + Heparan sulfate, degradation product 11 + Sulfate  (lysosome)

13. N-acetylglucosamine-6-sulfatase, lysosomal (S6TASE3ly)
   H2O + Heparan sulfate, degradation product 11 <-> H+ + Heparan sulfate, degradation product 12 + Sulfate  (lysosome)
   Genes: Gns

14. Heparan-N-sulfatase, lysosomal (HS3ly)
   H2O + Heparan sulfate, degradation product 12 -> H+ + Heparan sulfate, degradation product 13 + Sulfate  (lysosome)
   Genes: Sgsh

15. Heparan-glucosaminide N-acetyltransferase, lysosomal (HSAT3ly)
   Acetyl-CoA [cytosol] + Heparan sulfate, degradation product 13 [lysosome] -> CoA [cytosol] + H+ [lysosome] + Heparan sulfate, degradation product 14 [lysosome]

16. Alpha-N-acetylglucosaminidase, lysosomal (GLCNACASE3ly)
   H2O + Heparan sulfate, degradation product 14 -> N-Acetyl-D-glucosamine + Heparan sulfate, degradation product 15  (lysosome)
   Genes: Naglu

17. Iduronate-2-sulfatase, lysosomal (S2TASE1ly)
   H2O + Heparan sulfate, degradation product 15 -> H+ + Heparan sulfate, degradation product 16 + Sulfate  (lysosome)
   Genes: Ids or Ids

18. Alpha-L-iduronidase, lysosomal (IDOAASE2ly)
   H2O + Heparan sulfate, degradation product 16 -> Heparan sulfate, degradation product 17 + L-Iduronate  (lysosome)
   Genes: Idua

19. N-acetylglucosamine-3-sulfatase, lysosomal (S3TASE2ly)
   H2O + Heparan sulfate, degradation product 17 <-> H+ + Heparan sulfate, degradation product 18 + Sulfate  (lysosome)

20. Heparan-N-sulfatase, lysosomal (HS4ly)
   H2O + Heparan sulfate, degradation product 18 -> H+ + Heparan sulfate, degradation product 19 + Sulfate  (lysosome)
   Genes: Sgsh

21. Heparan-glucosaminide N-acetyltransferase, lysosomal (HSAT4ly)
   Acetyl-CoA [cytosol] + Heparan sulfate, degradation product 19 [lysosome] -> CoA [cytosol] + H+ [lysosome] + Heparan sulfate, degradation product 20 [lysosome]

22. Alpha-N-acetylglucosaminidase, lysosomal (GLCNACASE4ly)
   H2O + Heparan sulfate, degradation product 20 -> N-Acetyl-D-glucosamine + Heparan sulfate, degradation product 21  (lysosome)
   Genes: Naglu

23. Iduronate-2-sulfatase, lysosomal (S2TASE2ly)
   H2O + Heparan sulfate, degradation product 21 -> H+ + Heparan sulfate, degradation product 22 + Sulfate  (lysosome)
   Genes: Ids or Ids

24. Alpha-L-iduronidase, lysosomal (IDOAASE3ly)
   H2O + Heparan sulfate, degradation product 22 -> Heparan sulfate, degradation product 23 + L-Iduronate  (lysosome)
   Genes: Idua

25. N-acetylglucosamine-3-sulfatase, lysosomal (S3TASE3ly)
   H2O + Heparan sulfate, degradation product 23 <-> H+ + Heparan sulfate, degradation product 24 + Sulfate  (lysosome)

26. Alpha-N-acetylglucosaminidase, lysosomal (GLCNACASE5ly)
   H2O + Heparan sulfate, degradation product 24 -> N-Acetyl-D-glucosamine + Heparan sulfate, degradation product 25  (lysosome)
   Genes: Naglu

27. Degradation of proteoglycan linkage region, lysosomal (LINKDEG1ly)
   3 H2O + Heparan sulfate, degradation product 25 -> 2 D-Galactose + D-Glucuronate + D-Xylose  (lysosome)

Genes: Naglu, Gusb, Sgsh, Idua, Ids, Gns